Hydrocarbons, Chlorinated
Ursus maritimus, Comparative Toxicogenomics Database, MeSH D006843

Interactions in context:
- [Polychlorinated Biphenyls co-treated with Halogenated Diphenyl Ethers co-treated with Hydrocarbons, Chlorinated] results in decreased expression of FABP4 mRNA (PMID 27602593)
- [Polychlorinated Biphenyls co-treated with Halogenated Diphenyl Ethers co-treated with Hydrocarbons, Chlorinated] inhibits the reaction [Rosiglitazone results in increased activity of PPARG protein] (PMID 27602593)
- [Polychlorinated Biphenyls co-treated with Halogenated Diphenyl Ethers co-treated with Hydrocarbons, Chlorinated] results in decreased expression of PPARG mRNA (PMID 27602593)

Effects on cell and tissue processes:
- [Polychlorinated Biphenyls co-treated with Halogenated Diphenyl Ethers co-treated with Hydrocarbons, Chlorinated] results in increased positive regulation of cell death, in Adipocytes, Cells, Cultured (PMID 27602593)
